Pantothenate and CoA biosynthesis in an organism that the file does not name
Subsystem of OptFlux repository model iCM925, a genome-scale metabolic model of an organism that the file does not name. It holds 12 reactions and 12 genes.

1. 2-dehydropantoate 2-reductase, EC 1.1.1.169
   nadp + pant-R <-> 2dhp + h + nadph  (cytoplasm)
   Genes: Cbei_1233 or Cbei_1960

2. Ketol-acid reductoisomerase (2,3-dihydroxy-3-methylbutanoate), EC 1.1.1.383, 1.1.1.86
   alac-S + h + nadph -> 23dhmb + nadp  (cytoplasm)
   Genes: Cbei_0218

3. Dihydroxy-acid dehydratase (2,3-dihydroxy-3-methylbutanoate), EC 4.2.1.9
   23dhmb -> 3mob + h2o  (cytoplasm)
   Genes: Cbei_4127 or Cbei_4095 or Cbei_1510

4. 3-methyl-2-oxobutanoate hydroxymethyltransferase, EC 2.1.2.11
   3mob + h2o + mlthf -> 2dhp + thf  (cytoplasm)
   Genes: Cbei_2610

5. PNTK2
   4pcys + atp -> 4ppcys + adp + 4 h  (cytoplasm)
   Genes: Cbei_0102

6. Phosphopantothenoylcysteine decarboxylase, EC 4.1.1.36
   4ppcys + h -> co2 + pan4p  (cytoplasm)
   Genes: Cbei_1143

7. PTPAT
   atp + h + pan4p <-> dpcoa + ppi  (cytoplasm)
   Genes: Cbei_1160

8. Dephospho-CoA kinase, EC 2.7.1.24
   atp + dpcoa -> adp + coa + h  (cytoplasm)
   Genes: Cbei_0802

9. PNTOLAC
   ala-B + pntolac-R -> h + pnto-R  (cytoplasm)
   Genes: Cbei_2609

10. Pantothenate kinase, EC 2.7.1.33
   atp + pnto-R -> 4ppan + adp + h  (cytoplasm)
   Genes: Cbei_0102

11. Phosphopantothenate-cysteine ligase, EC 6.3.2.5
   4ppan + ctp + cys-L -> 4ppcys + cmp + h + ppi  (cytoplasm)
   Genes: Cbei_1143

12. 4'-Phosphopantothenate:L-cysteine ligase, EC 6.3.2, 6.3.2.5
   4ppan + atp + cys-L -> 4ppcys + amp + h + ppi  (cytoplasm)
   Genes: Cbei_1143

Genes: Cbei_4127, Cbei_4095, Cbei_1510, Cbei_0802, Cbei_1233, Cbei_1960, Cbei_0218, Cbei_2610, Cbei_0102, Cbei_2609, Cbei_1143, Cbei_1160